MNXR162615: Ribulose-5-Phosphate Phosphatase

Reaction: D-ribulose (MNXM1371690) + phosphate (MNXM9) = D-ribulose 5-phosphate (MNXM145) + H2O (WATER)
Mass and charge balanced.
Compounds:
- D-ribulose (MNXM1371690; chebi:17173), C5H10O5, charge 0, SMILES O=C(CO)[C@H](O)[C@H](O)CO
- phosphate (MNXM9; chebi:43474), HO4P, charge -2, SMILES [H]OP(=O)([O-])[O-]
- D-ribulose 5-phosphate (MNXM145; chebi:58121), C5H9O8P, charge -2, SMILES O=C(CO)[C@H](O)[C@H](O)COP(=O)([O-])[O-]
- H2O (WATER; mnx:WATER), H2O, charge 0, SMILES [H]O[H]

The same reaction in each source database:
- BiGG RU5PP (Ribulose-5-Phosphate Phosphatase): Phosphate + D-Ribulose = H2O H2O + D-Ribulose 5-phosphate
